MNXR185466: reaction in the MetaNetX namespace

Reaction: Reduced flavin (MNXM728242) + O2 (MNXM735438) + (+)-7-epi-12-hydroxyjasmonoyl-L-phenylalanine (MNXM818390) = Flavin (MNXM729101) + (+)-7-epi-12-oxojasmonoyl-L-phenylalanine (MNXM818391) + 2 H2O (WATER)
Not balanced or not checked.

The same reaction in each source database:
- ModelSEED rxn43979: O2 + Reduced flavin + (+)-7-epi-12-hydroxyjasmonoyl-L-phenylalanine = 2 H2O + H+ + Flavin + (+)-7-epi-12-oxojasmonoyl-L-phenylalanine
